Compound: Propapyriogenin A2
KEGG compound C08971

## Properties
Formula: C30H44O5
Exact mass: 484.3189
Mol weight: 484.67

## Classification
Phytochemical compounds > Terpenoids > Triterpenoids (C30) > Oleananes

## Cross-references
CAS: 72933-74-5
PubChem: 11163
ChEBI: 8484
KNApSAcK: C00003545
NIKKAJI: J2.767.559J
